Pathway figure: Possible mechanisms through which major metabolic pathways contribute to the milk fat globule (MFG) size development in the mammary epithelial cell
Paper: Milk fat globule size development in the mammary epithelial cell: a potential role for ether phosphatidylethanolamine. Leonie Walter, et al. Sci Rep. 2020;10:12299. PMC7378170, F1
Text mining of the figure suggests these Homo sapiens genes: PSD, PC, PEPC, PEMT, TG

Caption: Possible mechanisms through which major metabolic pathways contribute to the milk fat globule (MFG) size development in the mammary epithelial cell. This illustration is based on the currently available literature and provides hypothetical explanations for the observed differences in milk lipidomic profiles between the studied groups. Please note that the precise role of these metabolic pathways has not been established. Diacylglycerol (DG) plays a central role and connects phospholipid (PL), triacylglycerol (TG) and sphingolipid synthesis pathways. DG is utilised to either produce TG or the major PLs, phosphatidylethanolamine (PE) and phosphatidylcholine (PC). TG synthesis is catalysed by the enzyme diacylglycerol-acyltransferase (DGAT), in the form of two isoenzymes DGAT1 and DGAT2 which are located in the endoplasmic reticulum (ER) or on the surface of lipid droplets (LD), respectively. The synthesis of PC and PE is catalysed by DG choline/ethanolamine phosphotransferase (CEPT) found in the ER. This enzyme also catalyses the production of ether PLs (ePL) by transferring a choline or ethanolamine headgroup to alkylacylglycerol (AAG), which is derived from peroxisomal production of 1-O-alkyl-glycerol-3-phosphate (AGP). We suggest that when DG is more efficiently channelled towards TG synthesis, for example due to increased DGAT1 activity, diacyl-PL synthesis could be limited and ePL synthesis through CEPT in the ER could present a possible salvage pathway that is not reliant on DG as a precursor. This shift towards ePL synthesis could promote LD fusion and thus contribute to the large MFG (LMFG) phenotype. In the small MFG (SMFG) phenotype, DG could be more efficiently channelled towards PL synthesis, either due to decreased DGAT1 activity or possibly due to increased SM synthase 1 (SMS1) activity in the Golgi apparatus, although this hypothesis could not be confirmed by the current study. SMS1 catalyses the transferal of the choline headgroup from PC to ceramide (Cer) to produce SM and DG, thus contributing to the DG pool. Moreover, increased SMS1 activity can stimulate PC synthesis. Another potential pathway contributing to the SMFG phenotype is the phosphatidylethanolamine N-methyltransferase (PEMT) pathway, which converts PE into PC and thus increases the PC/PE ratio. The PE used in the PEMT pathway is derived mainly through decarboxylation of phosphatidylserine (PS) in the mitochondrion by PS decarboxylase (PSD) and results in PC with a higher degree of unsaturation. Increased unsaturation within the monolayer surrounding the LD and increased PC/PE ratios could prevent LD fusion, resulting in the SMFG phenotype. Figure created with BioRender.com.
